Reaction: NADH + H+ + D-Mannose <-> NAD+ + D-Mannitol (SABIO-RK)

Candida intermedia: aldehyde reductase (EC 1.1.1.21). Source: Multiple forms of xylose reductase in Candida intermedia: comparison of their functional properties using quantitative structure-activity relationships, steady-state kinetic analysis, and pH studies (PMID 14690376).
  H+ + D-Mannose + NADH => NAD+ + D-Mannitol; kcat/Km(D-Mannose) 2.8e+04 M^-1 s^-1, concentration(NADH) 0.00022 M